MNXR161867: Phospholipid: diacylglycerol acyltransferase (18:1(9Z)/16:0/16:0)

Reaction: Phosphatidylethanolamine(14:0/16:0) + 1,2-Diacyl-sn-glycerol (1-(9Z)-octadecenoyl,2-hexadecanoyl, 18:1(9Z)/16:0) = Triacylglycerol (18:1(9Z)/16:0/16:0) + 1-tetradecanoyl-sn-glycero-3-phosphoethanolamine
Not balanced or not checked.

The same reaction in each source database:
- BiGG PLDAGAT_OLE_PALM_PALM_PE_9_c (Phospholipid: diacylglycerol acyltransferase (18:1(9Z)/16:0/16:0)): 1-Acyl-sn-glycero-3-phosphoethanolamine (n-C14:0) + Triacylglycerol (18:1(9Z)/16:0/16:0) = 1,2-Diacyl-sn-glycerol (1-(9Z)-octadecenoyl,2-hexadecanoyl, 18:1(9Z)/16:0) + Phosphatidylethanolamine(14:0/16:0)
